Organism: Methylobacterium nodulans (strain LMG 21967 / CNCM I-2342 / ORS 2060)

Member: Phospho-N-acetylmuramoyl-pentapeptide-transferase, gene mraY (Mnod_5466), UniProt B8IMW7, EC 2.7.8.13
  UDP-N-acetyl-alpha-D-muramoyl-L-alanyl-gamma-D-glutamyl-meso-2,6-diaminopimeloyl-D-alanyl-D-alanine + di-trans,octa-cis-undecaprenyl phosphate = di-trans,octa-cis-undecaprenyl diphospho-N-acetyl-alpha-D-muramoyl-L-alanyl-D-glutamyl-meso-2,6-diaminopimeloyl-D-alanyl-D-alanine + UMP [RHEA:28386]
  Cofactors: Mg(2+)
  Location: Cell inner membrane; Multi-pass membrane protein
  Evidence for the pathway: by sequence model
Member: UDP-N-acetylglucosamine 1-carboxyvinyltransferase, gene murA (Mnod_4930), UniProt B8IH95, EC 2.5.1.7
  phosphoenolpyruvate + UDP-N-acetyl-alpha-D-glucosamine = UDP-N-acetyl-3-O-(1-carboxyvinyl)-alpha-D-glucosamine + phosphate [RHEA:18681]
  Location: Cytoplasm
  Function: Cell wall formation. Adds enolpyruvyl to UDP-N-acetylglucosamine.
  Evidence for the pathway: by sequence model
Member: UDP-N-acetylmuramate--L-alanine ligase, gene murC (Mnod_7442), UniProt B8IN63, EC 6.3.2.8
  UDP-N-acetyl-alpha-D-muramate + L-alanine + ATP = UDP-N-acetyl-alpha-D-muramoyl-L-alanine + ADP + phosphate + H(+) [RHEA:23372]
  Location: Cytoplasm
  Function: Cell wall formation.
  Evidence for the pathway: by sequence model
Member: UDP-N-acetylglucosamine--N-acetylmuramyl-(pentapeptide) pyrophosphoryl-undecaprenol N-acetylglucosamine transferase, gene murG (Mnod_7443), UniProt B8IN64, EC 2.4.1.227
  di-trans,octa-cis-undecaprenyl diphospho-N-acetyl-alpha-D-muramoyl-L-alanyl-D-glutamyl-meso-2,6-diaminopimeloyl-D-alanyl-D-alanine + UDP-N-acetyl-alpha-D-glucosamine = di-trans,octa-cis-undecaprenyl diphospho-[N-acetyl-alpha-D-glucosaminyl-(1->4)]-N-acetyl-alpha-D-muramoyl-L-alanyl-D-glutamyl-meso-2,6-diaminopimeloyl-D-alanyl-D-alanine + UDP + H(+) [RHEA:31227]
  Location: Cell inner membrane; Peripheral membrane protein; Cytoplasmic side
  Evidence for the pathway: by sequence model

Pathway: peptidoglycan biosynthesis (cell wall biogenesis) in Methylobacterium nodulans (strain LMG 21967 / CNCM I-2342 / ORS 2060).
